Organism: Chloroflexus aurantiacus (strain ATCC 29366 / DSM 635 / J-10-fl)

Sub-pathway: S-methyl-5-thio-alpha-D-ribose 1-phosphate from S-methyl-5'-thioadenosine (phosphorylase route)
Step 1 of 1: S-methyl-5'-thioadenosine phosphorylase, gene mtnP (Caur_3616), UniProt A9WAL0, EC 2.4.2.28
  S-methyl-5'-thioadenosine + phosphate = 5-(methylsulfanyl)-alpha-D-ribose 1-phosphate + adenine [RHEA:11852]
  Evidence for the pathway: by sequence model

Sub-pathway: L-methionine from S-methyl-5-thio-alpha-D-ribose 1-phosphate
Step 1 of 6: Methylthioribose-1-phosphate isomerase, gene mtnA (Caur_3025), UniProt A9WGQ8, EC 5.3.1.23
  5-(methylsulfanyl)-alpha-D-ribose 1-phosphate = 5-(methylsulfanyl)-D-ribulose 1-phosphate [RHEA:19989]
  Function: Catalyzes the interconversion of methylthioribose-1-phosphate (MTR-1-P) into methylthioribulose-1-phosphate (MTRu-1-P).
  Evidence for the pathway: by sequence model

Pathway: L-methionine biosynthesis via salvage pathway (amino-acid biosynthesis) in Chloroflexus aurantiacus (strain ATCC 29366 / DSM 635 / J-10-fl).
